MNXR199351: reaction in the MetaNetX namespace

Reaction: (S)-4-hydroxy-2-oxopentanoate + H(+) = 4-methyl-2-oxobutyrolactone + H2O
Mass and charge balanced.

The same reaction in each source database:
- MetaCyc RXN-22501: 4-methyl-2-oxobutyrolactone + H2O => (S)-4-hydroxy-2-oxopentanoate + H+
